Reaction: Adenine hydrochloride hydrate (MNXM491073) [side 1] = Adenine hydrochloride hydrate (MNXM491073) [side 2]
Mass and charge balanced. Transport between compartments.
Compounds:
- Adenine hydrochloride hydrate (MNXM491073; seedM:cpd30686)

The same reaction in each source database:
- ModelSEED: Adenine hydrochloride hydrate [inside] = Adenine hydrochloride hydrate [outside]

Names: TrnRxn_cpd30686

Source identifiers: ModelSEED rxn39136
MetaNetX MNXR182744
